The pum Biosynthetic Cluster and the Proposed Biosynthetic Pathway for Pseudouridimycin
Analysis of the Pseudouridimycin Biosynthetic Pathway Provides Insights into the Formation of C-nucleoside Antibiotics. Margherita Sosio, et al. Cell Chem Biol. ;25(5):540-549.e4. PMC5959762, F1

(A) Organization of the pum biosynthetic cluster.(B) Proposed biosynthetic pathway for pseudouridimycin. Enzymes reported within brackets have not been experimentally determined. X and Y denote possible phosphate substituents on the nucleoside. Abbreviations of pathway intermediates: PU, pseudouridine; PUA, 5′-oxo-PU; APU, 5′-aminopseudouridine; Gln- APU, glutamine-APU; GAA, guanidinoacetic acid; PUM, pseudouridimycin; UMP and UDP (uridine-based nucleotide).
